Brms1 (MGI:MGI:2388804)
GO-CAM causal activity model. Organism: Mus musculus.

Annotated activities:
- Brms1 has protein binding; input Gck [PMID 12931191]